Parasite genes important for egress

Organism: Plasmodium falciparum 3D7
Source: Malaria Parasite Metabolic Pathways (MPMP)

Proteins in the map:
- PF3D7_1436600: cGMP-dependent protein kinase
- PF3D7_1337800: calcium-dependent protein kinase 5, CDPK5
- PF3D7_0610600: calcium-dependent protein kinase 2
- PF3D7_0717500: calcium-dependent protein kinase 4, CDPK4
- PF3D7_0507500: subtilisin-like protease 1
- PF3D7_0808200: plasmepsin X
- PF3D7_0207600: serine repeat antigen 5
- PF3D7_0207500: serine repeat antigen 6
- PF3D7_0207400: serine repeat antigen 7
- PF3D7_0207300: serine repeat antigen 8
- PF3D7_1408000: plasmepsin II
- PF3D7_1115700: cysteine proteinase falcipain 2a falcipain 2
- PF3D7_0408700: perforin-like protein 1
- PF3D7_1216700: perforin-like protein 2
- PF3D7_1209500: cGMP-specific 3',5'-cyclic phosphodiesterase alpha
- PF3D7_1321500
- PF3D7_1321600: cGMP-specific 3',5'-cyclic phosphodiesterase gamma, putative
- PF3D7_1470500: cgmp-specific 3',5'-cyclic phosphodiesterase delta, putative
- PF3D7_1138400: guanylyl cyclase alfa Gca
- PF3D7_1360500: guanylyl cyclase beta
- PF3D7_1414400: serine/threonine protein phosphatase PP1
- PF3D7_0106300: calcium-transporting ATPase, ATP6
- PF3D7_1013500: phosphoinositide-specific phospholipase C
- PF3D7_0629300: phospholipase, putative phosphatidylcholine-sterol acyltransferase, putative
- PF3D7_0209100: patatin-like phospholipase 1; PNPLA1
- PF3D7_1231400: membrane protein icm1
- PF3D7_1014100
- PF3D7_0930300: merozoite surface protein 1
- PF3D7_1216500: male development gene 1
- PF3D7_1412500: actin II
- PF3D7_1028700: merozoite TRAP-like protein
- PF3D7_1449000: gamete egress and sporozoite traversal protein, putative
- PF3D7_0515600: gamete egress protein gep
- PF3D7_0515500: gametogenesis essential protein 1, putative, gep1
- PF3D7_0806300
- PF3D7_0206200: pantothenate transporter, PAT
- PF3D7_1146600: ooocyst rupture protein 1, putative
- PF3D7_1439500: oocyst rupture protein 2, putative
- PF3D7_1208200: cysteine repeat modular protein 3
- PF3D7_1475400: cysteine repeat modular protein 4
- PF3D7_1418100: liver specific protein 1, putative
- PF3D7_1250100: osmiophilic body protein g377

Category: Cell-Cell Interactions > Invasion
